acnB
Escherichia coli K-12 MG1655, RegulonDB 14.5

Location: 131615-134212, forward strand
Promoter sequences: the transcription start is the capital letter

Genes in order:
1. acnB (b0118): AcnB

Transcription units:
- acnB, from promoter acnBp2, start -51 from acnB, sequence tgctattctgcccgttgcggtactgggcatttaccctacaaactgctgtctcacaggagcGtgaagagaatcgcctgccgc. Weak evidence.
- acnB, from promoter acnBp1 (sigma70), start -96 from acnB, sequence tttatgttgcttttttgtaaacagattaacacctcgtcaaaatcctgctattctgcccgtTgcggtactgggcatttaccc; activated by CRP-cyclic-AMP, AcnB; repressed by Cra, Fis, ArcA-phosphorylated, RyhB; ends at a mapped terminator. Strong evidence, PMID 9421904, 31964733.
